Pyridoxine 5'-phosphate biosynthesis in Xanthomonas oryzae pv. oryzae (strain PXO99A)

Class: Cofactor biosynthesis

Sub-pathway: pyridoxine 5'-phosphate from D-erythrose 4-phosphate
Step 3 of 5: Phosphoserine aminotransferase, gene serC (PXO_00717), UniProt B2SJJ1, EC 2.6.1.52
  O-phospho-L-serine + 2-oxoglutarate = 3-phosphooxypyruvate + L-glutamate [RHEA:14329]
  4-(phosphooxy)-L-threonine + 2-oxoglutarate = (R)-3-hydroxy-2-oxo-4-phosphooxybutanoate + L-glutamate [RHEA:16573]
  Cofactors: pyridoxal 5'-phosphate
  Location: Cytoplasm
  Function: Catalyzes the reversible conversion of 3-phosphohydroxypyruvate to phosphoserine and of 3-hydroxy-2-oxo-4-phosphonooxybutanoate to phosphohydroxythreonine.
  Evidence for the pathway: by sequence model
Step 4 of 5: 4-hydroxythreonine-4-phosphate dehydrogenase, gene pdxA (PXO_04644), UniProt B2SPT4, EC 1.1.1.262
  4-(phosphooxy)-L-threonine + NAD(+) = 3-amino-2-oxopropyl phosphate + CO2 + NADH [RHEA:32275]
  Cofactors: Zn(2+), Mg(2+), Co(2+)
  Location: Cytoplasm
  Evidence for the pathway: by sequence model
Step 5 of 5: Pyridoxine 5'-phosphate synthase, gene pdxJ (PXO_03472), UniProt B2SUX4, EC 2.6.99.2
  3-amino-2-oxopropyl phosphate + 1-deoxy-D-xylulose 5-phosphate = pyridoxine 5'-phosphate + phosphate + 2 H2O + H(+) [RHEA:15265]
  Location: Cytoplasm
  Function: Catalyzes the complicated ring closure reaction between the two acyclic compounds 1-deoxy-D-xylulose-5-phosphate (DXP) and 3-amino-2-oxopropyl phosphate (1-amino-acetone-3-phosphate or AAP) to form pyridoxine 5'-phosphate (PNP) and inorganic phosphate.
  Evidence for the pathway: by sequence model
